Molecular details of BAFF/BAFFR-mediated activation of NFKB2 signaling pathway
Non-Canonical NF-κB Signaling Initiated by BAFF Influences B Cell Biology at Multiple Junctures. Sandra Gardam, et al. Front Immunol. 2013;4:509. PMC3880999, F1

The molecular details of BAFF/BAFFR-mediated activation of NF-κB2 signaling pathway. (A) In the absence of BAFF a complex consisting of TRAF2, TRAF3, and cIAP1/2 facilitate the degradation of NIK, the key kinase involved in activation of NF-κB2 signaling. p100 inhibits NF-κB2 activation by sequestering RelB in the cytoplasm. (B) Following BAFF ligation of BAFFR, TRAF3 is recruited to the receptor and subsequently degraded by the combined actions of TRAF2 and cIAP1/2. Lack of TRAF3 deactivates the TRAF/cIAP complex, releasing NIK from degradation and allowing it to accumulate in the cell. NIK then facilitates degradation of p100 via direct phosphorylation and phosphorylation of IKKα. p100 is subsequently partially degraded and active p52/RelB dimers are able to migrate to the nucleus and initiate NF-κB2 specific gene transcription programs. Refer to Sections “” and “” of text for further details. Negative control mechanisms which impact on NF-κB2 activation are indicated within dashed boxed, including OTUD7, Act1, IKKα, and nuclear p100, refer to Section “” of the text for further details. Small black circles represent ubiquitin, small red circles with P are phosphorylations.

Possible Homo sapiens genes, matched automatically to the figure's text: TRAF3, TRAF2, RELB, FBXW7
